MNXR162118: Phospholipase D (16:1(9Z)/18:3(6Z,9Z,12Z)) (phosphatidylcholine)

Reaction: 1-9-hexadecenoyl-2-6,9,12-octadecatrienoyl-sn-glycerol-3-phosphate (MNXM1093539) + choline (MNXM90) = Phosphatidylcholine(16:1(9Z)/18:3(6Z,9Z,12Z)) (MNXM1093739) + H2O (WATER)
Not balanced or not checked.

The same reaction in each source database:
- BiGG PLDPC_HDE_GLNA_c (Phospholipase D (16:1(9Z)/18:3(6Z,9Z,12Z)) (phosphatidylcholine)): Choline C5H14NO + H+ + 1-9-hexadecenoyl-2-6,9,12-octadecatrienoyl-sn-glycerol-3-phosphate = H2O H2O + Phosphatidylcholine(16:1(9Z)/18:3(6Z,9Z,12Z))
